Pathway figure: Identification and Functional Characterization of the Gene Cluster Responsible for Fusaproliferin Biosynthesis in Fusarium proliferatum
Paper: Identification and Functional Characterization of the Gene Cluster Responsible for Fusaproliferin Biosynthesis in Fusarium proliferatum. Asja Ćeranić, et al. Toxins (Basel). 2021 Jul;13(7):468. PMC8310001, F3a
Candidate Homo sapiens genes, from OCR of the figure and alias matching: MSX2, BTBD7, CYP1A1, CYP27B1, CYP1A2, CYP1B1, CYP2A13, CYP2A6, CYP2A7, CYP2B6, CYP2C18, CYP2C19, CYP2C8, CYP2C9, CYP2D6, CYP2D7, CYP2E1, CYP2F1, CYP2J2, CYP2R1, CYP2S1, CYP2U1, CYP2W1, BRCA2, FANCD2, PSEN1, AVP, ADH1A, ADH1B, ADH1C, ADH4, ADH5, ADH6, ADH7, ADHFE1, ALDH1A1, ALDH1A2, ALDH1A3, ALDH2, ALDH3A1, ALDH3A2, ALDH3B1, ALDH5A1, ALDH7A1, ALDH9A1, INPP5E

Caption: Scheme which shows the intermediates of the proposed FUP biosynthetic pathway with side reactions of pathway intermediates, as well as their abundance distribution in samples of Fusarium proliferatum wild-type (WT) and knock-out strains. Thick arrows correspond to reactions of the proposed pathway, thin arrows to side reactions of the pathway intermediates. Dashed arrows indicate reactions that may take place but were not proved with the present experiment.
